Imibenconazole
KEGG compound C18468

[Properties]
- Formula: C17H13Cl3N4S
- Exact mass: 409.9927
- Mol weight: 411.73

[Classification]
- Pesticides > Pesticides > Fungicides > Conazole fungicides

[Cross-references]
- CAS: 86598-92-7
- PubChem: 124489142
- ChEBI: 81767
